# NiaR regulon

Organism: Streptococcus pyogenes M1 GAS
Source: RegPrecise 3
Regulator type: Transcription factor
Regulation mode: repressor
Size: 3 genes in 3 operons
Method: comparative genomics reconstruction; positions are relative to the first gene's start codon

Regulated operons:
- niaX. Site: TACAGGTGTCTTGATAGTTATT at -59 (score 5.6). Genes: niaX (SPy1425): Substrate-specific component NiaX of predicted niacin ECF transporter.
- pncA. Site: AATAGATGTCTTGATACCTGTA at -88 (score 4.7). Genes: pncA (SPy1776): Nicotinamidase (EC 3.5.1.19).
- nadC. Site: TACAATTGTCTTGACACTTGTT at -122 (score 6.2). Genes: nadC (SPy0197): Quinolinate phosphoribosyltransferase [decarboxylating] (EC 2.4.2.19).

Biological process: NAD biosynthesis
Effector: Niacin
Regulator family: NiaR
Regulator locus tag: SPy1427
Regulog: NiaR - Streptococcaceae
